Riboflavin biosynthesis in Escherichia coli O127:H6 (strain E2348/69 / EPEC)

Class: Cofactor biosynthesis

Sub-pathway: 2-hydroxy-3-oxobutyl phosphate from D-ribulose 5-phosphate
Step 1 of 1: 3,4-dihydroxy-2-butanone 4-phosphate synthase, gene ribB (E2348C_3340), UniProt B7UIV5, EC 4.1.99.12
  D-ribulose 5-phosphate = (2S)-2-hydroxy-3-oxobutyl phosphate + formate + H(+) [RHEA:18457]
  Cofactors: Mg(2+), Mn(2+)
  Function: Catalyzes the conversion of D-ribulose 5-phosphate to formate and 3,4-dihydroxy-2-butanone 4-phosphate.
  Evidence for the pathway: by sequence model

Sub-pathway: 5-amino-6-(D-ribitylamino)uracil from GTP
Step 1 of 4: GTP cyclohydrolase-2, gene ribA (E2348C_1469), UniProt B7UR85, EC 3.5.4.25
  GTP + 4 H2O = 2,5-diamino-6-hydroxy-4-(5-phosphoribosylamino)-pyrimidine + formate + 2 phosphate + 3 H(+) [RHEA:23704]
  Cofactors: Zn(2+)
  Function: Catalyzes the conversion of GTP to 2,5-diamino-6-ribosylamino-4(3H)-pyrimidinone 5'-phosphate (DARP), formate and pyrophosphate.
  Evidence for the pathway: by sequence model

Sub-pathway: riboflavin from 2-hydroxy-3-oxobutyl phosphate and 5-amino-6-(D-ribitylamino)uracil
Step 1 of 2: 6,7-dimethyl-8-ribityllumazine synthase, gene ribH (E2348C_0350), UniProt B7UJN8, EC 2.5.1.78
  (2S)-2-hydroxy-3-oxobutyl phosphate + 5-amino-6-(D-ribitylamino)uracil = 6,7-dimethyl-8-(1-D-ribityl)lumazine + phosphate + 2 H2O + H(+) [RHEA:26152]
  Evidence for the pathway: by sequence model
